# TEAD4 (TEA domain transcription factor 4)

Organism: Homo sapiens
Source: TRRUST v2
Content: regulatory links found by sentence-based text mining and checked by hand

Repressed targets (1):
- VEGFA (vascular endothelial growth factor A): PMID 22761647
